Transcription (viruses)
KEGG network variation map nt06140, Homo sapiens
Category: Viral and bacterial infections

## Members
EBV EBNA1 to p53-mediated transcription (N00223): EBNA1 -| USP7 -> TP53 => (CDKN1A,GADD45,BAX,BAK1,DDB2,POLK)
EBV EBNA3C to p53-mediated transcription (N00263): EBNA3C -> MDM2 -| TP53 => (CDKN1A,GADD45,BAX,BAK1,DDB2,POLK)
HV P to p53-mediated transcription (N00697): P -> RCHY1 -| TP53
HBV HBx to p53-mediated transcription (N00535): X -| TP53 => (CDKN1A,BAX,FAS)
EBV BZLF1 to p53-mediated transcription (N00481): BZLF1 -| TP53 => (CDKN1A,GADD45,BAX,BAK1,DDB2,POLK)
HSV ICP0 to p53-mediated transcription (N00592): ICP0 -| TP53
EBV EBNALP RBP-Jk-mediated transcription (N00224): EBNALP -> EBNA2 == SNW1 -> RBPJ => LMP1
EBV EBNA2 to RBP-Jk-mediated transcription (N00225): EBNA2 == SNW1 -> RBPJ => (LMP1,CR2,HES1,FCER2,RUNX3,MYC)
EBV EBNA3A/3B/3C to RBP-Jk-mediated transcription (N00226): (EBNA3A,EBNA3B,EBNA3C) -| RBPJ => LMP1
HCV core to RXRA/PPARA-mediated transcription (N00529): Core -> (RXRA+PPARA) => (CCND1,CDK4,MYC)
HCV core to RXRA/LXRA-mediated transcription (N00530): (Core+PSME3) -> (RXRA+NR1H3) => (CCND1,CDK4,MYC)
HBV HBx to CREB-mediated transcription (N00544): X -> CREBBP == (CREB+ATF2) => (CXCL8,PCNA)
HTLV-1 Tax to CREB-mediated transcription (N00510): TAX -> CREB3 => CCND1
HTLV-1 Tax to NFY-mediated transcription (N00508): TAX -> NFYB => MHCII
HTLV-1 Tax to SRF-mediated transcription (N00509): TAX -> SRF => (FOS,FOSL1,EGR1,EGR2)
HTLV-1 Tax to E47-mediated transcription (N00511): TAX -| E47 => (POLB,LCK,BAX,CDKN2C)
HTLV-1 Tax to c-myc-mediated transcription (N00512): TAX -| MYC => TERT
HBV HBx to Egr-mediated transcription (N00532): X -> (EGR2,EGR3) == EP300 => FASLG
MV V to p73-mediated transcription (N00695): V -| TP73 => BBC3
HSV VP16 to Oct-1-mediated transcription (N00588): (VP16+HCF+POU2F1) => (ICP0,ICP4,ICP22,ICP27,ICP47)
HPV E6 to NFX1-mediated transcription (N00373): (E6+UBE3A) -| NFX1 =| TERT
HPV E7 to TBP1-mediated transcription (N00376): E7 -| TBP
